Type: synthetic organic, approved drug

Targets:
μ receptor [OPRM1] (agonist; pKi 6.8; human; PMID 17656655)
NET [SLC6A2] (inhibitor, inhibition; pKi 5.1; human; PMID 17656655)

Ligand: tapentadol